Pyrimidine synthesis: reactions of human microbiome metabolites

Source: MiMeDB, the Microbial Metabolites Database

Reactions (main precursor => main product):
L-Aspartic acid => Ureidosuccinic acid; enzyme: carbamoyl-phosphate synthetase 2, aspartate transcarbamylase, and dihydroorotase; type: aspartate carbamoyltransferase (reversible); source VMH